Target: RTL1
Organism: Homo sapiens
Identifier: A6NKG5
Protein name: Retrotransposon-like protein 1

Regulation collected from pathway and interaction resources:
1. NEUROG2 (Neurogenin-2) represses transcription of RTL1 [Pavlidis2021; PMID 23139813]

Intercellular roles and location: intracellular, transmembrane, transmembrane predicted